2-(4-Methoxyphenethyl)chromone
KEGG compound C08485

[Properties]
* Formula: C18H16O3
* Exact mass: 280.1099
* Mol weight: 280.32

[Classification]
* Lipids > PK  Polyketides > PK13 Aromatic polyketides > PK1311 Benzopyranoids
* Phytochemical compounds > Polyketides > Pyrones > Chromones

[Cross-references]
* CAS: 92911-82-5
* PubChem: 10678
* ChEBI: 969
* KNApSAcK: C00002435
* J-GLOBAL: J2.766.053C
